# arachidonate 5-lipoxygenase
KEGG ortholog K00461
Symbol: ALOX5
EC: 1.13.11.34

Reactions catalysed
- Arachidonate + Oxygen <=> 5(S)-HPETE (R01595)
- 5(S)-HPETE <=> Leukotriene A4 + H2O (R03058)
- Arachidonate + Oxygen <=> Leukotriene A4 + H2O (R08527)

Pathways
- Arachidonic acid metabolism (map00590)
- Metabolic pathways (map01100)
- Efferocytosis (map04148)
- Fc epsilon RI signaling pathway (map04664)
- Serotonergic synapse (map04726)
- Ovarian steroidogenesis (map04913)
- Toxoplasmosis (map05145)

Diseases
- Asthma (H00079)

Functional classification
- Enzymes > 1. Oxidoreductases > 1.13  Acting on single donors with incorporation of molecular oxygen (oxygenases) > 1.13.11  With incorporation of two atoms of oxygen > 1.13.11.34  arachidonate 5-lipoxygenase

Genes in model organisms
- Homo sapiens (human): ALOX5
- Mus musculus (house mouse): Alox5
- Rattus norvegicus (rat): Alox5
- Danio rerio (zebrafish): alox5a, alox5b.1, alox5b.2

Cross-references
- GO: 0004051

References
- Matsumoto T et al. Molecular cloning and amino acid sequence of human 5-lipoxygenase. Proc Natl Acad Sci U S A 85:26-30 (1988) PMID:2829172
- Radmark O. Arachidonate 5-lipoxygenase. Prostaglandins Other Lipid Mediat 68-69:211-34 (2002) doi:10.1016/S0090-6980(02)00032-1
